Relations of Homo sapiens SCLY in PathBank, through Pathway Commons
These relations were computed from reaction records, so a cited paper may support only one of the underlying steps.

SCLY catalyses a step that precedes the step catalysed by AARS1 [PMID 1483038, 7654687, 16906134, 20164179]; AARS2; GPT [PMID 1931970]; GPT2 [PMID 11863375]; SLC1A4.